VEGF receptor tyrosine kinase inhibitor III
Type: synthetic organic

Targets:
1. fms related receptor tyrosine kinase 1 [FLT1] (inhibitor, inhibition; pIC50 9.0; human; PMID 18077363)
2. fms related receptor tyrosine kinase 4 [FLT4] (inhibitor, inhibition; pIC50 6.9; human; PMID 18077363)
3. kinase insert domain receptor [KDR] (inhibitor, inhibition; pIC50 9.0; human; PMID 18077363)